RHEA:20489: alanylphosphatidylglycerol synthase

Enzyme classification: EC 2.3.2.11, alanylphosphatidylglycerol synthase
Equation: L-alanyl-tRNA(Ala) + a 1,2-diacyl-sn-glycero-3-phospho-(1'-sn-glycerol) = a 1,2-diacyl-sn-glycero-3-phospho-1'-(3'-O-L-alanyl)-sn-glycerol + tRNA(Ala)
Left side:
- L-alanyl-tRNA(Ala): GENERIC:9923; reactive part 3'-(L-alanyl)adenylyl group (CHEBI:78497)
- a 1,2-diacyl-sn-glycero-3-phospho-(1'-sn-glycerol) [1,2-diacyl-sn-glycero-3-phospho-(1'-sn-glycerol)(1−)]: CHEBI:64716; formula C8H12O10PR2, charge -1; SMILES *C(=O)OC[C@H](COP(=O)([O-])OC[C@@H](O)CO)OC(*)=O
Right side:
- a 1,2-diacyl-sn-glycero-3-phospho-1'-(3'-O-L-alanyl)-sn-glycerol [1,2-diacyl-sn-glycero-3-phospho-1'-(3'-O-L-alanyl)-sn-glycerol zwitterion]: CHEBI:75793; formula C11H18NO11PR2, charge 0; SMILES *C(=O)OC[C@H](COP(=O)([O-])OC[C@@H](O)COC(=O)[C@H](C)[NH3+])OC(*)=O
- tRNA(Ala): GENERIC:9657; reactive part AMP 3'-end residue (CHEBI:78442)
Reaction SMILES (left to right): *P(=O)([O-])OC[C@H]1O[C@@H](N2C=NC3=C(N)N=CN=C32)[C@H](O)[C@@H]1OC(=O)[C@H](C)[NH3+].*C(=O)OC[C@H](COP(=O)([O-])OC[C@@H](O)CO)OC(*)=O>>*C(=O)OC[C@H](COP(=O)([O-])OC[C@@H](O)COC(=O)[C@H](C)[NH3+])OC(*)=O.*P(=O)([O-])OC[C@H]1O[C@@H](N2C=NC3=C(N)N=CN=C32)[C@H](O)[C@@H]1O
Status: approved, chemically balanced.
Gene Ontology function: GO:0047637 phosphatidylglycerol alanyltransferase activity
Cross-references: MetaCyc ALANYLPHOSPHATIDYLGLYCEROL-SYNTHASE-RXN; KEGG R03039

Literature: PMID:4297471, PMID:19734140
